Schematic illustrating the photosynthetic electron transport chain and state transition model
Comparative Proteomic Analysis Reveals New Insights Into the Common and Specific Metabolic Regulation of the Diatom Skeletonema dohrnii to the Silicate and Temperature Availability. Satheeswaran Thangaraj, et al. Front Plant Sci. 2020;11:578915. PMC7674209, F6

Schematic illustrating the photosynthetic electron transport chain and state transition model. The depicted model consisting of linear and cyclic electron flow and ATP generation. Linear electron flow (red arrow) associated with photosystem II (PSII), cytochrome b6f (Cytb6f), photosystem I (PSI), and ferredoxin-NADPH (FNR). PSII is composed of activation of oxidoreductase transferring an electron from water to plastoquinone, resulting in the reduced form of PQH2. In this process, when adequate linear electron transfer occurs, it is catalyzed by FNR to NADPH on one side, and simultaneously, proton gradient drives the ATP synthase (ATPase). Cycling electron transport (CEF) (blue lines) is represented by a single pathway involving ferredoxin-PQ reductase, which transfers electrons from Fd to PQ. Further, under aerobic conditions, the plastoquinone terminal (PTOX) could oxidize the PQ pool; therefore, electrons, e.g., from glycolysis, are imported into the chloroplast and lead to a reduction in the PQ pool by an NADH dehydrogenase (Ndh). In this study, the net production of electron conversation by PSII was decreased over a twofold change because of downregulated PSII primary proteins that catalyze this process (see ). Subsequently, less electron and proton were pumped to the PSI to NADPH and ATP synthase for the Calvin cycle and carbon fixation process. Higher downregulation in LHC 1 by lower temperature (see ) affects the CEF electron, which has been sent to ATP synthase with less ATP formation for other cellular processes depending on these energies.

Text mining of the figure suggests these Homo sapiens genes: WDTC1, ATP8A2, DECR1, ITGA5, ITGB1, IGSF8, GLIS3, PSEN2, TFF1, TAS2R64P, PC, FAAH
